Reaction: 4alpha,14alpha-dimethyl-5alpha-cholesta-8,24-dien-3beta-ol (MNXM10242) + 2 H(+) (MNXM1) + 3 O2 (MNXM735438) + 3 NADPH (MNXM738702) = 4alpha-methyl-5alpha-cholesta-8,14,24-trien-3beta-ol (MNXM10265) + formate (MNXM39) + 3 NADP(+) (MNXM5) + 4 H2O (WATER)
Mass and charge balanced.
Compounds:
- 4alpha,14alpha-dimethyl-5alpha-cholesta-8,24-dien-3beta-ol (MNXM10242; metacycM:CPD-12852), C29H48O, charge 0, SMILES CC(C)=CCC[C@@H](C)[C@H]1CC[C@@]2(C)C3=C(CC[C@]12C)[C@@]1(C)CC[C@H](O)[C@@H](C)[C@@H]1CC3
- H(+) (MNXM1; mnx:PROTON), H, charge 1, SMILES [H+]
- O2 (MNXM735438; chebi:15379), O2, charge 0, SMILES O=O
- NADPH (MNXM738702; chebi:57783), C21H26N7O17P3, charge -4, SMILES NC(=O)C1=CN([C@@H]2O[C@H](COP(=O)([O-])OP(=O)([O-])OC[C@H]3O[C@@H](N4C=NC5=C4N=CN=C5N)[C@H](OP(=O)([O-])[O-])[C@@H]3O)[C@@H](O)[C@H]2O)C=CC1
- 4alpha-methyl-5alpha-cholesta-8,14,24-trien-3beta-ol (MNXM10265; metacycM:CPD-12853), C28H44O, charge 0, SMILES CC(C)=CCC[C@@H](C)[C@H]1CC=C2C3=C(CC[C@@]21C)[C@@]1(C)CC[C@H](O)[C@@H](C)[C@@H]1CC3
- formate (MNXM39; chebi:15740), CHO2, charge -1, SMILES [H]C(=O)[O-]
- NADP(+) (MNXM5; chebi:58349), C21H25N7O17P3, charge -3, SMILES NC(=O)C1=CC=C[N+]([C@@H]2O[C@H](COP(=O)([O-])OP(=O)([O-])OC[C@H]3O[C@@H](N4C=NC5=C4N=CN=C5N)[C@H](OP(=O)([O-])[O-])[C@@H]3O)[C@@H](O)[C@H]2O)=C1
- H2O (WATER; mnx:WATER), H2O, charge 0, SMILES [H]O[H]

The same reaction in each source database:
- ModelSEED: 3 NADPH + 3 O2 + 2 H+ + 29-norlanosterol = 4 H2O + 3 NADP + Formate + 4alpha-methyl-5alpha-cholesta-8,14,24-trien-3beta-ol

Names: sterol,NADPH:oxygen oxidoreductase (14-methyl cleaving); RXN-11881.c
EC numbers: 1.14.13.70 (Transferred entry: 1.14.14.154)
Source identifiers: ModelSEED rxn22210
MetaNetX MNXR176193
